Vilazodone (USAN/INN)
KEGG drug D09698

Properties:
- Formula: C26H27N5O2
- Exact mass: 441.2165
- Mol weight: 441.52

Efficacy:
- Antidepressant, Serotonin antagonist and reuptake inhibitor (SARI)

Targets:
- HTR1A
- SLC6A4 (HTT)

Pathways of the targets:
- Neuroactive ligand-receptor interaction (hsa04080)
- Serotonergic synapse (hsa04726)

Metabolism:
- Enzyme: CYP3A4; CYP2D6, CYP2C19

Class:
- Metabolizing enzyme substrate
- DG01639  CYP2C19 substrate
- DG01644  CYP2D6 substrate
- DG01633  CYP3A/CYP3A4 substrate
- DG02913  CYP3A4 substrate

Classification:
- Anatomical Therapeutic Chemical (ATC) classification > N NERVOUS SYSTEM > N06 PSYCHOANALEPTICS > N06A ANTIDEPRESSANTS > N06AX Other antidepressants > N06AX24 Vilazodone
- Drug groups > Metabolizing enzyme substrate > DG01639  CYP2C19 substrate > DG00964  Vilazodone
- Drug groups > Metabolizing enzyme substrate > DG01644  CYP2D6 substrate > DG00964  Vilazodone
- Drug groups > Metabolizing enzyme substrate > DG01633  CYP3A/CYP3A4 substrate > DG02913  CYP3A4 substrate > DG00964  Vilazodone
- Target-based classification of drugs > G Protein-coupled receptors > Rhodopsin family > Serotonin > HTR1A
- Target-based classification of drugs > Transporters > Solute carrier family > SLC6 > SLC6A4 (HTT)
- Drug metabolizing enzymes and transporters [br08309.html] > Drug metabolizing enzymes

Comment:
- ATC code: N06AX24
- Chemical structure group: DG00964
- Product (DG00964): D09699<US>

Cross-references:
- CAS: 163521-12-8
- PubChem: 124490438
- ChEBI: 70707
- PDB-CCD: YG7[PDBj]
- LigandBox: D09698
